Target: ACKR4
Organism: Homo sapiens
Identifier: Q9NPB9
Protein name: Atypical chemokine receptor 4

Regulation collected from pathway and interaction resources:
CCL19 (C-C motif chemokine 19) activates ACKR4 [CellChatDB, CellPhoneDB, CellTalkDB, Fantom5, Guide2Pharma, HPRD, ICELLNET, InnateDB, KEGG, Ramilowski2015, SIGNOR, SPIKE, connectomeDB2020, iTALK, scConnect; PMID 23341447, 10706668, 22633458, 11, 16189514]
CCL21 (C-C motif chemokine 21) activates ACKR4 [CellChatDB, CellPhoneDB, CellTalkDB, Fantom5, Guide2Pharma, HPRD, ICELLNET, InnateDB, KEGG, Ramilowski2015, SIGNOR, SPIKE, connectomeDB2020, iTALK, scConnect; PMID 23341447, 10706668, 22633458, 11, 16713569]
CCL13 (C-C motif chemokine 13) activates ACKR4 [CellChatDB, CellTalkDB, Cellinker, DIP, EMBRACE, Fantom5, HPRD, InnateDB, KEGG, Ramilowski2015, SPIKE, connectomeDB2020, iTALK; PMID 26740381, 10734104, 9405404, 16189514]
CCL2 (C-C motif chemokine 2) acts on ACKR4 [CellTalkDB, Cellinker, DIP, Fantom5, HPRD, InnateDB, Ramilowski2015, SPIKE, connectomeDB2020, iTALK; PMID 10734104, 9364936, 9405404, 16189514]
CCL25 (C-C motif chemokine 25) activates ACKR4 [CellChatDB, CellPhoneDB, CellTalkDB, EMBRACE, Fantom5, Guide2Pharma, HPRD, ICELLNET, InnateDB, KEGG, Ramilowski2015, SIGNOR, connectomeDB2020, iTALK, scConnect; PMID 23341447, 10706668, 22633458, 11]
CCL5 (C-C motif chemokine 5) acts on ACKR4 [CellTalkDB, Cellinker, Fantom5, HPRD, Ramilowski2015, SPIKE, iTALK; PMID 9469451, 9405404, 16189514]
CCL7 (C-C motif chemokine 7) acts on ACKR4 [CellTalkDB, Cellinker, DIP, EMBRACE, Fantom5, HPRD, InnateDB, Ramilowski2015, connectomeDB2020, iTALK; PMID 10734104, 9364936, 9405404]
CCL8 (C-C motif chemokine 8) activates ACKR4 [CellChatDB, CellTalkDB, Cellinker, DIP, EMBRACE, Fantom5, HPRD, InnateDB, KEGG, Ramilowski2015, connectomeDB2020, iTALK; PMID 26740381, 10734104, 9405404]
CXCL13 (C-X-C motif chemokine 13) acts on ACKR4 [CellPhoneDB, CellTalkDB, Fantom5, HPRD, ICELLNET, Ramilowski2015, connectomeDB2020, iTALK; PMID 10706668, 22633458, 706668]
CCL11 (Eotaxin) acts on ACKR4 [CellTalkDB, Cellinker, EMBRACE, Fantom5, HPRD, Ramilowski2015, connectomeDB2020, iTALK; PMID 10734104, 9405404]
CCL20 (C-C motif chemokine 20) acts on ACKR4 [Cellinker, connectomeDB2020; PMID 32480426, 32533638]
Signalling regulators without a cited paper, each activates ACKR4: CCL1 [CellChatDB, KEGG]; CX3CL1, SCYL1 [KEGG]

Intercellular roles and location: cell surface, extracellular, intracellular, plasma membrane, plasma membrane transmembrane, receptor, transmembrane